GARS1 (glycyl-tRNA synthetase)
Signalling relations curated in SPIKE. Organism: Homo sapiens.

- Interacts with: TRAF6 (Y2H) [PMID 17145710]; ELF3 (Y2H) [PMID 17145710]; YWHAZ [PMID 15161933]; IKBKE (Y2H) [PMID 17145710]; HLA-B (Y2H) [PMID 17145710]; CELSR2 (IP) [PMID 16169070]